MNXR152211: murein L,D-endopeptidase (murein3px3p) (periplasm)

Reaction: peptidoglycan dimer with tripeptide stems (meso-diaminopimelate containing) = two disacharide linked murein units, tripeptide crosslinked tripeptide (A2pm->A2pm) (middle of chain) + H2O
Not balanced or not checked.
Compounds:
- peptidoglycan dimer with tripeptide stems (meso-diaminopimelate containing) (MNXM151683; metacycM:CPD0-2272), C68H106N12O39, charge -4, SMILES CC(=O)N[C@@H]1[C@@H](O[C@H](C)C(=O)N[C@@H](C)C(=O)N[C@H](CCC(=O)N[C@@H](CCC[C@@H]([NH3+])C(=O)[O-])C(=O)[O-])C(=O)[O-])[C@H](O[C@@H]2O[C@H](CO)[C@@H](OC3O[C@H](CO)[C@@H](O[C@@H]4O[C@H](CO)[C@@H](O)[C@H](O)[C@H]4NC(C)=O)[C@H](O[C@H](C)C(=O)N[C@@H](C)C(=O)N[C@H](CCC(=O)N[C@@H](CCC[C@@H]([NH3+])C(=O)[O-])C(=O)[O-])C(=O)[O-])[C@H]3NC(C)=O)[C@H](O)[C@H]2NC(C)=O)[C@@H](CO)O[C@@H]1O
- two disacharide linked murein units, tripeptide crosslinked tripeptide (A2pm->A2pm) (middle of chain) (MNXM88342; metacycM:CPD0-2277), C68H106N12O37, charge 0, SMILES CC(=O)NC1=COC(CO)C2OC3OC(CO)C(OC4OC(CO)C(OC5OC(CO)C(O)C(O)C5NC(C)=O)C(OC(C)C(=O)NC(C)C(=O)NC(CCC(=O)O)C(=O)NC(CCCC(N)C(=O)O)C(=O)NC(C(=O)O)CCCC(C(=O)O)NC(=O)C(CCC(=O)O)NC(=O)C(C)NC(=O)C(C)OC12)C4NC(C)=O)C(O)C3NC(C)=O
- H2O (WATER; mnx:WATER), H2O, charge 0, SMILES [H]O[H]

The same reaction in each source database:
- ModelSEED rxn08931 (murein L,D-endopeptidase (murein3px3p) (periplasm); MLDEP1pp; murein L,D-endopeptidase (murein3px3p)): H2O + two disacharide linked murein units, tripeptide crosslinked tripeptide (A2pm->A2pm) (middle of chain) = two linked disacharide tripeptide murein units (uncrosslinked, middle of chain)
